NF-kB Signaling Pathway (SMP0063813, PW064818)

Organism: Homo sapiens
Category: Protein Pathway / Stress-Activated Signaling; Pathogen-Activated Signaling; Gene Regulatory; Kinase Signaling; Immunological; Cellular Response

Description
NF-κB can be found in almost all animal cells. NF-κB is crucial for cell growth since it can control cytokine production, DNA transcription, as well as cell survival. NF-κB can also respond to stress, free radicals, and UV irradiation. It can also respond to bacterial and viral antigens; therefore, it plays an important role in the immune response of infections. Various diseases such as cancer and immune diseases (and more) can be related to the incorrect regulation of the NF-κB complex. The activation of NF-κB involves two major signalling pathways: the canonical pathways, which responds to diverse stimuli such as ligands of various cytokine receptors, pattern-recognition receptors (PRRs), and the noncanonical (or alternative) pathway, which selectively responds to a specific group of stimuli, such as groups of ligands of a subset of TNFR superfamily members (e.g. LTβR, BAFFR, CD40 and RANK). Both pathways are important for regulating immune and inflammatory responses despite their differences in signalling mechanism.

Steps
1. RELA,NFKB1 Complex (NFKB1, RELA) => Nuclear factor NF-kappa-B p105 subunit (NFKB1) + Transcription factor p65 (RELA); in Cytoplasm

Regulation
[TLR4,TRAF6,MYD88,IRAK1 Complex:lipopolysaccharide] activates (+) CHUK,MAP3K14,MAP3K1 Complex (MAP3K14, CHUK, MAP3K1)
IL1R1,TRAF6,MYD88,P51617,IL1A Complex (IL1A, MYD88, IRAK1, TRAF6, IL1R1) activates (+) CHUK,MAP3K14,MAP3K1 Complex (MAP3K14, CHUK, MAP3K1)
TNF,TNFR,FADD,TRADD,RIPK1,TRAF6 Complex (TNFRSF1A, FADD, TNF, RIPK1, TRAF6, TNFRSF1B, TRADD) activates (+) CHUK,MAP3K14,MAP3K1 Complex (MAP3K14, CHUK, MAP3K1)
IL1R1,TRAF6,MYD88,P51617,IL1A Complex (IL1A, MYD88, IRAK1, TRAF6, IL1R1) activates (+) TAB1,MAP3K7 Complex (MAP3K7, TAB1)
TAB1,MAP3K7 Complex (MAP3K7, TAB1) activates (+) CHUK,MAP3K14,MAP3K1 Complex (MAP3K14, CHUK, MAP3K1)
CHUK,MAP3K14,MAP3K1 Complex (MAP3K14, CHUK, MAP3K1) activates (+) IKBKB,IKBKG,CHUK Complex (IKBKB, CHUK, IKBKG)
IKBKB,IKBKG,CHUK Complex (IKBKB, CHUK, IKBKG) activates (+) NFKB1,NFKBIA,RELA Complex with Phosphate (NFKB1, NFKBIA, RELA)
Inhibitor of nuclear factor kappa-B kinase subunit alpha (CHUK) activates (+) IKBKB,IKBKG,CHUK Complex (IKBKB, CHUK, IKBKG)
NFKB1,NFKBIA,RELA Complex with Phosphate activates (+) NFKB1,NFKBIA,RELA Complex with Phosphate
Inhibitor of nuclear factor kappa-B kinase subunit alpha (CHUK) activates (+) NFKB1,NFKBIA,RELA Complex with Phosphate (NFKB1, NFKBIA, RELA)
NFKB1,NFKBIA,RELA Complex with Phosphate (NFKB1, NFKBIA, RELA) activates (+) NFKB1,NFKBIA,RELA,Ub Complex with Phosphate (UBC, NFKB1, NFKBIA, RELA)
NFKB1,NFKBIA,RELA,Ub Complex with Phosphate (UBC, NFKB1, NFKBIA, RELA) activates (+) RELA,NFKB1 Complex (NFKB1, RELA)
Transcription factor p65 (RELA) activates (+) NF-kappa-B inhibitor alpha (NFKBIA)
Transcription factor p65 (RELA) activates (+) CAMK,TNF, TNFAIP3, IL1A Complex (IL1A, NCOA3, CAMKK1, TNF, CAMKK2)
NF-kappa-B inhibitor alpha (NFKBIA) activates (+) NFKBIA with phosphate
IKBKB,IKBKG,CHUK Complex (IKBKB, CHUK, IKBKG) activates (+) NFKB1, RELA Complex (NFKB1, RELA)
NFKBIA with phosphate activates (+) NFKB1,NFKBIA,RELA Complex with Phosphate (NFKB1, NFKBIA, RELA)
NFKB1, RELA Complex with phosphate (NFKB1, RELA) activates (+) NFKB1, RELA, Ub Complex with phosphate (UBC, NFKB1, RELA)
NFKB1, RELA Complex activates (+) NFKB1, RELA Complex with phosphate (NFKB1, RELA)
NFKB1, RELA Complex (NFKB1, RELA) activates (+) NFKB1,NFKBIA,RELA Complex with Phosphate (NFKB1, NFKBIA, RELA)
NFKB1, RELA, Ub Complex with phosphate (UBC, NFKB1, RELA) activates (+) NFKB1,NFKBIA,RELA Complex with Phosphate (NFKB1, NFKBIA, RELA)

Proteins
TGF-beta-activated kinase 1 and MAP3K7-binding protein 1 (TAB1, Q15750); Tumor necrosis factor receptor superfamily member 1A (TNFRSF1A, P19438); NF-kappa-B inhibitor alpha (NFKBIA, P25963); Receptor-interacting serine/threonine-protein kinase 1 (RIPK1, Q13546); Mitogen-activated protein kinase kinase kinase 14 (MAP3K14, Q99558); Mitogen-activated protein kinase kinase kinase 1 (MAP3K1, Q13233); FAS-associated death domain protein (FADD, Q13158); Inhibitor of nuclear factor kappa-B kinase subunit beta (IKBKB, O14920); Toll-like receptor 4 (TLR4, O00206); Inhibitor of nuclear factor kappa-B kinase subunit alpha (CHUK, O15111); Calcium/calmodulin-dependent protein kinase kinase 1 (CAMKK1, Q8N5S9); Nuclear receptor coactivator 3 (NCOA3, Q9Y6Q9); Mitogen-activated protein kinase kinase kinase 7 (MAP3K7, O43318); Tumor necrosis factor (TNF, P01375); Transcription factor p65 (RELA, Q04206); NF-kappa-B essential modulator (IKBKG, Q9Y6K9); Nuclear factor NF-kappa-B p105 subunit (NFKB1, P19838); Interleukin-1 receptor-associated kinase 1 (IRAK1, P51617); Calcium/calmodulin-dependent protein kinase kinase 2 (CAMKK2, Q96RR4); TNF receptor-associated factor 6 (TRAF6, Q9Y4K3); Polyubiquitin-C (UBC, P0CG48); Myeloid differentiation primary response protein MyD88 (MYD88, Q99836); Interleukin-1 alpha (IL1A, P01583); Interleukin-1 receptor type 1 (IL1R1, P14778); Tumor necrosis factor receptor superfamily member 1B (TNFRSF1B, P20333); Tumor necrosis factor receptor type 1-associated DEATH domain protein (TRADD, Q15628)

Metabolites
lipopolysaccharide

References
PMID 29158945, PMID 2006423, PMID 8281153, PMID 7907305, PMID 2203531, PMID 2234062, PMID 1992489, PMID 21129722, PMID 15372022, PMID 9808624, PMID 9020361